Enzyme: glycerol-3-phosphate 1-dehydrogenase (NADP+)
EC 1.1.1.177
Class: Oxidoreductases > Acting on the CH-OH group of donors > With NAD+ or NADP+ as acceptor
Systematic name: sn-glycerol-3-phosphate:NADP+ 1-oxidoreductase
Also called: glycerol phosphate (nicotinamide adenine dinucleotide phosphate) dehydrogenase; L-glycerol 3-phosphate:NADP+ oxidoreductase; glycerin-3-phosphate dehydrogenase; NADPH-dependent glycerin-3-phosphate dehydrogenase; NADP-specific glycerol 3-phosphate 1-dehydrogenase

## Reaction
sn-glycerol 3-phosphate + NADP+ = D-glyceraldehyde 3-phosphate + NADPH + H+

## Reactions in KEGG
sn-Glycerol 3-phosphate + NADP+ <=> D-Glyceraldehyde 3-phosphate + NADPH + H+ (R00845)

## Substrates
sn-glycerol 3-phosphate; NADP+

## Products
D-glyceraldehyde 3-phosphate; NADPH; H+

## History
EC 1.1.1.177 created 1980, modified 1980

## References
Glushankov EP et al. [The pentose phosphate pathway and NADP-dependent glycerol-3-phosphate dehydrogenase activity in some tissues of albino rat] Biokhimiia 41:1788-90 (1976) PMID:1024580
Wood T. Catalysis of pentose phosphate pathway reactions by cytoplasmic fractions from muscle, uterus and liver of the rat, and the presence of a reduced nicotinamide-adenine dinucleotide phosphate-triose phosphate oxidoreductase in rat muscle. Biochem J 138:71-6 (1974) PMID:4152128
